Mechanisms and Boundary Conditions of Drug Memory Reconsolidation
The Mechanisms and Boundary Conditions of Drug Memory Reconsolidation. Liangpei Chen, et al. Front Neurosci. 2021;15:717956. PMC8377231, F1

Brief description of pharmacological targets and signaling cascades recruited in reconsolidation. The process of drug memory reconsolidation requires a complicated regulatory network, including epigenetic mechanisms, gene transcription, and activation of membrane receptors, all of which are responsible for behavior changes. Targets for epigenetic modifications mainly lie in the HAT, the HDAC, the DNMT. Besides, the phosphorylation and dephosphorylation of ERK and eIF2α within the nucleus regulate the expression of immediate early genes, such as CREB, Zif 268, and c-fos, thus ultimately lead to changes in addiction behaviors. Finally, pre-and postsynaptic membrane receptors including AMPAR, NMDAR, β-AR, and CB1 have been proved to be effective targets. Main downstream mechanisms contain the second messenger (cAMP)-mediated pathway, AMPAR & NMDAR regulated synaptic plasticity and neurotransmitter transport.

Candidate Homo sapiens genes, from OCR of the figure and alias matching: ATF4, EIF2A, CDK5
